Reaction: Diacylglycerol pyrophosphate (yeast specific) + 100 ADP = Phosphatidate (yeast specific) + 100 ATP
Not balanced or not checked.

The same reaction in each source database:
- BiGG: ADP C10H12N5O10P2 + 0.01 Diacylglycerol pyrophosphate  yeast specific C3540H6544O1100P200 = ATP C10H12N5O13P3 + 0.01 Phosphatidate  yeast specific C3540H6544O800P100

Names: Phosphatidate kinase (yeast specific)

Source identifiers: BiGG PAK_SC
MetaNetX MNXR143262
